EC 1.1.1.72: glycerol dehydrogenase (NADP+) (BRENDA) (part 1 of 2)
Synonyms: AKR11B4, gamma-hydroxybutyrate dehydrogenase, glycerol dehydrogenase, GlyDH, Gox1615, NADP+-dependent glycerol dehydrogenase
KEGG pathways: Biosynthesis of secondary metabolites; Butanoate metabolism; Fructose and mannose metabolism; Glycerolipid metabolism; Glycolysis / Gluconeogenesis; Microbial metabolism in diverse environments; Pentose and glucuronate interconversions; Propanoate metabolism; Pyruvate metabolism
MetaCyc pathways: D-galacturonate degradation IV; D-xylose degradation II; D-xylose degradation to ethylene glycol (engineered); cytidine-5'-diphosphate-glycerol biosynthesis; detoxification of reactive carbonyls in chloroplasts; erythritol biosynthesis II; methylglyoxal degradation III; methylglyoxal degradation IV; methylglyoxal degradation V; pyruvate fermentation to butanol I
BRENDA pathways: chorismate metabolism; degradation of sugar acids; lipid metabolism

Protein in Gluconobacter oxydans: studied in [Richter 2010a, Richter 2009]; GOX1615 (Q5FQJ0) [Richter 2010b]
Substrates and products in Gluconobacter oxydans: benzaldehyde + NADPH + H+ -> benzylalkohol + NADP+ [Richter 2010a]; butanal + NADPH + H+ -> butanol + NADP+ [Richter 2010a]; D-glyceraldehyde + NADPH + H+ -> glycerol + NADP+ [Richter 2010a]; hexanal + NADPH + H+ -> hexanol + NADP+ [Richter 2010a]; (2,2-dimethyl-1,3-dioxolan-4-yl)methanol + NADP+ -> 2,2-dimethyl-1,3-dioxolane-4-carbaldehyde + NADPH (oxidation reaction. Specific activity: 0.03 micromol/min/mg) [Richter 2009]; (2E)-pent-2-enal + NADPH + H+ -> (2E)-pent-2-enol + NADP+ (reduction reaction: specific activity: 4.9 micromol/min/mg. Oxidation reaction specific activity: 0.74 micromol/min/mg) [Richter 2009]; (2R)-2,4-dihydroxybutanal + NADPH + H+ -> (2R)-2,4-dihydroxybutanol + NADP+ (reduction reaction. Specific activity: 46.6 micromol/min/mg) [Richter 2009]; (2R,3S)-butane-1,2,3,4-tetrol + NADP+ -> ? + NADPH (oxidation reaction. Specific activity: 0.75 micromol/min/mg) [Richter 2009]; (2R,3S,4R,5S)-hexane-1,2,3,4,5,6-hexol + NADP+ -> ? + NADPH (oxidation reaction. Specific activity: 1.08 micromol/min/mg) [Richter 2009]; (2R,3S,4S)-pentane-1,2,3,4,5-pentol + NADP+ -> ? + NADPH (oxidation reaction. Specific activity: 0.25 micromol/min/mg) [Richter 2009]; (2R,4S)-pentane-1,2,3,4,5-pentol + NADP+ -> ? + NADPH (oxidation reaction. Specific activity: 2.46 micromol/min/mg) [Richter 2009]; (2S)-2,4-dihydroxybutanal + NADPH + H+ -> (2S)-2,4-dihydroxybutanol + NADP+ (reduction reaction. Specific activity: 2.0 micromol/min/mg) [Richter 2009]; (2S,3S)-butane-1,2,3,4-tetrol + NADP+ -> ? + NADPH (oxidation reaction. Specific activity: 0.9 micromol/min/mg) [Richter 2009]; 1,3-dihydroxypropan-2-one + NADPH + H+ -> propane-1,2,3-triol + NADP+ (reduction reaction. Specific activity: 0.5 micromol/min/mg) [Richter 2009]; 1-phenylethane-1,2-diol + NADP+ -> ? + NADPH (oxidation reaction. Specific activity: 0.77 micromol/min/mg) [Richter 2009]; 1-phenylethanone + NADPH + H+ -> 1-phenylethanol + NADP+ (reduction reaction. Specific activity: 0.04 micromol/min/mg) [Richter 2009]; 1-phenylpropanone + NADPH + H+ -> 1-phenylpropanol + NADP+ (reduction reaction. Specific activity: 0.03 micromol/min/mg) [Richter 2009]; 2,4-difluorobenzaldehyde + NADPH + H+ -> (2,4-difluorophenyl)methanol + NADP+ (reduction reaction. Specific activity: 19.6 micromol/min/mg) [Richter 2009]; 2,4-dihydroxybutanal + NADPH + H+ -> 2,4-dihydroxybutanol + NADP+ (reduction reaction. Specific activity: 39.1 micromol/min/mg) [Richter 2009]; 2-methylbutanal + NADPH + H+ -> 2-methylbutanol + NADP+ (reduction reaction. Specific activity: 26.8 micromol/min/mg) [Richter 2009]
Substrates and products in Gluconobacter oxydans: 2-methylpentanal + NADPH + H+ -> 2-methylpentanol + NADP+ (reduction reaction. Specific activity: 25.7 micromol/min/mg) [Richter 2009]; 2-methylpropanal + NADPH + H+ -> 2-methylpropanol + NADP+ (reduction reaction. Specific activity: 6.7 micromol/min/mg) [Richter 2009]; 4-methoxybenzaldehyde + NADPH + H+ -> (4-methoxyphenyl)methanol + NADP+ (reduction reaction. Specific activity: 0.3 micromol/min/mg) [Richter 2009]; 6-methylheptane-2,5-dione + NADPH + H+ -> ? + NADP+ (reduction reaction. Specific activity: 0.03 micromol/min/mg) [Richter 2009]; acetaldehyde + NADPH + H+ -> ethanol + NADP+ (reduction reaction. Specific activity: 0.1 micromol/min/mg) [Richter 2009]; benzaldehyde + NADPH + H+ -> benzyl alcohol + NADP+ (reduction reaction. Specific activity: 13.8 micromol/min/mg) [Richter 2009]; butanal + NADPH + H+ -> butanol + NADP+ (reduction reaction. Specific activity: 23.3 micromol/min/mg) [Richter 2009]; butane-1,2,4-triol + NADP+ -> ? + NADPH (oxidation reaction. Specific activity: 1.21 micromol/min/mg) [Richter 2009]; butane-1,2-diol + NADP+ -> ? + NADPH (oxidation reaction. Specific activity: 0.66 micromol/min/mg) [Richter 2009]; butane-1,3-diol + NADP+ -> ? + NADPH (oxidation reaction. Specific activity: 0.04 micromol/min/mg) [Richter 2009]; butane-1,4-diol + NADP+ -> ? + NADPH (oxidation reaction. Specific activity: 0.21 micromol/min/mg) [Richter 2009]; D-glyceraldehyde + NADPH + H+ -> glycerol + NADP+ (enzyme favors reduction reaction) [Richter 2009]; dodecanal + NADPH + H+ -> dodecanol + NADP+ (reduction reaction. Specific activity: 19.3 micromol/min/mg) [Richter 2009]; ethane-1,1-diol + NADP+ -> ? + NADPH (oxidation reaction. Specific activity: 0.5 micromol/min/mg) [Richter 2009]; glycerol + NADP+ -> ? + NADPH + H+ (oxidation reaction. Specific activity: 0.17 micromol/min/mg) [Richter 2009]; hexan-2-ol + NADP+ -> hexan-2-one + NADPH (oxidation reaction. Specific activity: 0.22 micromol/min/mg) [Richter 2009]; hexanal + NADPH + H+ <=> hexanol + NADP+ (reduction reaction. Specific activity: 31.9 micromol/min/mg) [Richter 2009]; hexane-1,2,3-triol + NADP+ -> ? + NADPH (oxidation reaction. Specific activity: 0.76 micromol/min/mg) [Richter 2009]; hexane-1,2,6-triol + NADP+ -> ? + NADPH (oxidation reaction. Specific activity: 0.3 micromol/min/mg) [Richter 2009]; hexane-1,2,6-triol + NADP+ -> ? + NADPH (oxidation reaction. Specific activity: 0.45 micromol/min/mg) [Richter 2009]; hexane-1,6-diol + NADP+ -> ? + NADPH (oxidation reaction. Specific activity: 0.87 micromol/min/mg) [Richter 2009]
Substrates and products in Gluconobacter oxydans: L-arabitol + NADP+ -> ? + NADPH (oxidation reaction) [Richter 2009]; methanediol + NADP+ -> ? + NADPH (oxidation reaction. Specific activity: 0.05 micromol/min/mg) [Richter 2009]; nonanal + NADPH + H+ -> nonanol + NADP+ (reduction reaction. Specific activity: 15.9 micromol/min/mg) [Richter 2009]; octan-3-one + NADPH + H+ -> octan-3-ol + NADP+ (reduction reaction. Specific activity: 0.02 micromol/min/mg) [Richter 2009]; octanal + NADPH + H+ -> octanol + NADP+ (reduction reaction. Specific activity: 35.5 micromol/min/mg) [Richter 2009]; pentane-1,2-diol + NADP+ -> ? + NADPH (oxidation reaction. Specific activity: 0.39 micromol/min/mg) [Richter 2009]; pentane-1,5-diol + NADP+ -> ? + NADPH (oxidation reaction. Specific activity: 0.59 micromol/min/mg) [Richter 2009]; propanal + NADPH + H+ -> propanol + NADP+ (reduction reaction. Specific activity: 1.1 micromol/min/mg) [Richter 2009]; DL-glyceraldehyde + NADPH + H+ <=> glycerol + NADP+ (significant enantioselectivity) [Richter 2010b]; glycerol + NADP+ <=> D-glyceraldehyde + NADPH + H+ (product: significant enantioselectivity) [Richter 2010b]
Cofactors in Gluconobacter oxydans: NADH [Richter 2009]; NADPH (prefers NADPH over NADH. Using NADPH, a 200fold increase in activity compared to the activity achieved with the same concentration of NADH is observed) [Richter 2009]
Inhibitors (-) in Gluconobacter oxydans: NADPH (inhibition if concentration is above 0.15 mM) [Richter 2009]
Ki in Gluconobacter oxydans: 0.4 mM for NADPH (pH 7.0, 30 °C) [Richter 2009]
KM in Gluconobacter oxydans: 0.02 mM for NADP+ (oxidation, pH 9.7, 37°C, Vmax: 2.1 micromol/min/mg) [Richter 2009]; 0.04 mM for NADPH (reduction, pH 7.0, 30°C, Vmax: 101 micromol/min/mg) [Richter 2009]; 2.69 mM for D-glyceraldehyde (reduction, pH 7.0, 30°C, Vmax: 77.9 micromol/min/mg) [Richter 2009]; 193 mM for L-arabitol (oxidation, pH 9.7, 37°C, Vmax: 8.67 micromol/min/mg) [Richter 2009]; KM-value 118.0 mM with substrate DL-glyceraldehyde, W23A mutant protein, pH 7.0, 30°C [Richter 2010b]; KM-value 2.4 mM with substrate DL-glyceraldehyde, wild-type protein, pH 7.0, 30°C [Richter 2010b]; KM-value 49.4 mM with substrate DL-glyceraldehyde, W23M mutant protein, pH 7.0, 30°C [Richter 2010b]; 0.0041 mM for NADPH (wild-type protein, pH 7.0, 30°C) [Richter 2010b]; 0.0062 mM for NADPH (W23A mutant protein, pH 7.0, 30°C) [Richter 2010b]; 0.0062 mM for NADPH (W23M mutant protein, pH 7.0, 30°C) [Richter 2010b]
kcat in Gluconobacter oxydans: 24.2/sec with substrate D/L-glyceraldehyde, W23M mutant protein, pH 7.0, 30°C [Richter 2010b]; 3.2/sec with substrate D/L-glyceraldehyde, W23A mutant protein, pH 7.0, 30°C [Richter 2010b]; 52.8/sec with substrate D/L-glyceraldehyde, wild-type protein, pH 7.0, 30°C [Richter 2010b]; 2.7 s-1 for NADPH (W23A mutant protein, pH 7.0, 30°C) [Richter 2010b]; 35.4 s-1 for NADPH (W23M mutant protein, pH 7.0, 30°C) [Richter 2010b]; 57.2 s-1 for NADPH (wild-type protein, pH 7.0, 30°C) [Richter 2010b]
Specific activity in Gluconobacter oxydans: 22.3 µmol/min/mg (glyceraldehyde, crude extract of expressing Escherichia coli, pH not specified in the publication, temperature not specified in the publication) [Richter 2010a]; 4.2 µmol/min/mg (W23A mutant protein, NADPH as variable substrate, pH 7.0, 30°C) [Richter 2010b]; 4.9 µmol/min/mg (W23A mutant protein, DL-glyceraldehyde as variable substrate, pH 7.0, 30°C) [Richter 2010b]; 37 µmol/min/mg (W23M mutant protein, DL-glyceraldehyde as variable substrate, pH 7.0, 30°C) [Richter 2010b]; 54 µmol/min/mg (W23M mutant protein, NADPH as variable substrate, pH 7.0, 30°C) [Richter 2010b]; 80.5 µmol/min/mg (wild-type protein, DL-glyceraldehyde as variable substrate, pH 7.0, 30°C) [Richter 2010b]; 87.1 µmol/min/mg (wild-type protein, NADPH as variable substrate, pH 7.0, 30°C) [Richter 2010b]
Variants in Gluconobacter oxydans: W23A (W23 is a key residue (accelerator) for NADP/NADPH turnover) [Richter 2010b]; W23M (W23 is a key residue (accelerator) for NADP/NADPH turnover) [Richter 2010b]
Subunits in Gluconobacter oxydans: monomer (1 * 39000, SDS-PAGE) [Richter 2009]; monomer (37213, calculated) [Richter 2010b]
Molecular weight in Gluconobacter oxydans: 37210 Da (calculated from cDNA) [Richter 2009]; 39000 Da (SDS-PAGE) [Richter 2009]; 37213 Da (37213, calculated) [Richter 2010b]
pH optimum in Gluconobacter oxydans: 5.5 (optimal activity for reduction) [Richter 2009]; 7 (reduction assay at) [Richter 2009]; 9.7 (oxidation assay at) [Richter 2009]; 10 (optimal pH for axidation) [Richter 2009]
Temperature optimum in Gluconobacter oxydans: 30 °C (reduction assay at) [Richter 2009]; 37 °C (oxidation assay at) [Richter 2009]; 55 °C (optimal activity) [Richter 2009]
pH stability in Gluconobacter oxydans: 5.5-9.7 (enzyme is stable and shows a residual activity of at least 82%) [Richter 2009]
Thermal stability in Gluconobacter oxydans: 4-30 °C (stable between) [Richter 2009]; 50 °C (rapid inactivation occurs) [Richter 2009]
Crystal structure in Gluconobacter oxydans: sitting-drop variant of the vapor diffusion method [Richter 2010b]
Cloning in Gluconobacter oxydans: expressed in Escherichia coli BL21(DE3) [Richter 2010a]; overexpressed in Escherichia coli as a His-tagged fusion protein [Richter 2009]; His-tagged version [Richter 2010b]
Purification in Gluconobacter oxydans: using Ni-NTA chromatography [Richter 2009]
Names used in Gluconobacter oxydans: glycerol dehydrogenase [Richter 2010a, Richter 2010b]; GlyDH [Richter 2009]; Gox1615 [Richter 2009]; AKR11B4 [Richter 2010b]

Protein in Oryctolagus cuniculus: studied in [Flynn 1982, Kormann 1972, Walton 1973]
Natural substrates and products in Oryctolagus cuniculus: D-glyceraldehyde + NADPH + H+ <=> glycerol + NADP+ [Flynn 1982, Kormann 1972, Walton 1973]
Substrates and products in Oryctolagus cuniculus: 4-nitrobenzaldehyde + NADPH -> 4-nitrobenzylalcohol + NADP+ [Flynn 1982]; D-erythrose + NADPH -> erythritol + NADP+ [Flynn 1982]; D-glucose + NADPH -> sorbitol + NADP+ [Flynn 1982]; D-glucuronate + NADP+ -> ? [Flynn 1982]; D-xylose + NADPH -> xylitol + NADP+ [Flynn 1982]; formaldehyde + NADPH -> methanol + NADP+ [Flynn 1982]; glycolaldehyde + NADPH -> ethyleneglycol + NADP+ [Flynn 1982]; L-glyceraldehyde + NADPH -> glycerol + NADP+ [Flynn 1982]; methylglyoxal + NADPH -> 1-hydroxyacetone + NADP+ [Flynn 1982, Kormann 1972]; n-butyraldehyde + NADPH -> n-butanol + NADP+ [Flynn 1982]; n-pentanal + NADPH + H+ -> n-pentanol + NADP+ [Flynn 1982]; propionaldehyde + NADPH -> propanol + NADP+ [Flynn 1982]; 2-butenal + NADPH -> 2-buten-1-ol + NADP+ [Kormann 1972]; 3-methylbutanal + NADPH -> 3-methylbutanol + NADP+ [Kormann 1972]; acetaldehyde + NADPH + H+ -> ethanol + NADP+ [Kormann 1972]; dihydroxyacetone + NADPH <=> glycerol + NADP+ [Kormann 1972, Walton 1973]; isobutyraldehyde + NADPH + H+ -> isobutanol + NADP+ [Kormann 1972]; n-hexanal + NADPH + H+ -> n-hexanol + NADP+ [Kormann 1972]
Cofactors in Oryctolagus cuniculus: NADH (10% of NADPH-activity) [Flynn 1982, Kormann 1972]; NADP+ [Flynn 1982, Kormann 1972, Walton 1973]; NADPH [Flynn 1982, Kormann 1972, Walton 1973]
Inhibitors (-) in Oryctolagus cuniculus: 2-mercaptoethanol [Flynn 1982]; Diphenylhydantoin [Flynn 1982]; formononetin 7-O-glucoside [Flynn 1982]; Phenobarbitol [Flynn 1982]; p-chloromercuribenzoate [Kormann 1972]; Urea [Kormann 1972]
KM in Oryctolagus cuniculus: 186 mM for D-glucuronate [Flynn 1982]; 0.016 mM for NADPH [Kormann 1972]; 0.15 mM for D-glyceraldehyde [Kormann 1972]
Specific activity in Oryctolagus cuniculus: 5.75 µmol/min/mg [Flynn 1982]
Source tissue in Oryctolagus cuniculus: skeletal muscle [Flynn 1982, Kormann 1972, Walton 1973]
Molecular weight in Oryctolagus cuniculus: 34000 Da (gel filtration) [Flynn 1982, Kormann 1972]
pH optimum in Oryctolagus cuniculus: 7 (DL-glyceraldehyde reduction) [Flynn 1982]; 5-7 [Kormann 1972]
Storage in Oryctolagus cuniculus: -20°C, dialyzed against distilled H2O with 30 mg/ml polyethyleneglycol, or lyophilized, stable [Flynn 1982]; -20°C, 1 year [Kormann 1972]

Protein in Aspergillus nidulans: studied in [Schuurink 1990, Sealy-Lewis H.M.; Fairhurst V. 1992]; gldB (Q7Z8L1) [de Vries 2003]
Natural substrates and products in Aspergillus nidulans: glycerol + NADP+ <=> dihydroxyacetone + NADPH + H+ (The enzyme plays a role in the glycerol biosynthesis during growth and in osmotolerance. The glycerol biosynthesis by enzyme is required for germination at high osmolarity.) [de Vries 2003]
Substrates and products in Aspergillus nidulans: 2,3-butanedione + NADPH -> ? [Schuurink 1990]; diacetyl + NADPH -> ? [Schuurink 1990]; dihydroxyacetone + NADPH <=> glycerol + NADP+ [Schuurink 1990]; erythritol + NADP+ -> ? [Schuurink 1990]; methylglyoxal + NADPH -> 1-hydroxyacetone + NADP+ [Schuurink 1990]; erythritol + NADP+ -> (not stated) [Sealy-Lewis H.M.; Fairhurst V. 1992]; glycerol + NADP+ <=> dihydroxyacetone + NADPH + H+ [de Vries 2003]
Cofactors in Aspergillus nidulans: NADP+ [Schuurink 1990, de Vries 2003]; NADPH [Schuurink 1990, de Vries 2003]
Activators (+) in Aspergillus nidulans: NaCl (The presence of 1 M NaCl results in a significant increase in activity in the wild-type strain.) [de Vries 2003]
Specific activity in Aspergillus nidulans: 24.1 µmol/min/mg [Schuurink 1990]; comparison of activity in the wild-type and two gldB disruption strains. The presence of 1 M NaCl results in a significant increase in activity in the wild-type strain. In the gldB disruptions hardly any activity is detected. [de Vries 2003]
Subunits in Aspergillus nidulans: monomer (1 * 38000, SDS-PAGE) [Schuurink 1990]
Molecular weight in Aspergillus nidulans: 38000 Da (SDS-PAGE) [Schuurink 1990]; 36980 Da (calculated from amino acid sequence) [de Vries 2003]
pH optimum in Aspergillus nidulans: 4.8 (D-glyceraldehyde reduction) [Schuurink 1990]; 10 (glycerol oxidation) [Schuurink 1990]
pI in Aspergillus nidulans: 6 [de Vries 2003]
Stability in Aspergillus nidulans: partially inactivated by freezing and thawing [Schuurink 1990]
Cloning in Aspergillus nidulans: the gene gldB [de Vries 2003]

Protein in Neurospora crassa: studied in [Viswanath-Reddy 1978]
Natural substrates and products in Neurospora crassa: D-glyceraldehyde + NADPH + H+ <=> glycerol + NADP+ [Viswanath-Reddy 1978]
Substrates and products in Neurospora crassa: dihydroxyacetone + NADPH <=> glycerol + NADP+ (43% of D-glyceraldehyde activity) [Viswanath-Reddy 1978]; glycolaldehyde + NADPH -> ethyleneglycol + NADP+ [Viswanath-Reddy 1978]; L-glyceraldehyde + NADPH -> glycerol + NADP+ (36% of D-glyceraldehyde activity) [Viswanath-Reddy 1978]; no substrates: D-fructose, D-ribose, D-xylose [Viswanath-Reddy 1978]
Cofactors in Neurospora crassa: NADP+ [Viswanath-Reddy 1978]; NADPH [Viswanath-Reddy 1978]
Inhibitors (-) in Neurospora crassa: p-hydroxymercuribenzoate [Viswanath-Reddy 1978]
KM in Neurospora crassa: 0.024 mM for NADPH [Viswanath-Reddy 1978]; 0.056 mM for NADP+ [Viswanath-Reddy 1978]; 11.5 mM for D-glyceraldehyde [Viswanath-Reddy 1978]; 143 mM for glycerol [Viswanath-Reddy 1978]
Specific activity in Neurospora crassa: 20.7 µmol/min/mg [Viswanath-Reddy 1978]
Subunits in Neurospora crassa: x * 43000, SDS-PAGE [Viswanath-Reddy 1978]
Molecular weight in Neurospora crassa: 43000 Da (x * 43000, SDS-PAGE) [Viswanath-Reddy 1978]; 160000 Da (gel filtration) [Viswanath-Reddy 1978]
pH optimum in Neurospora crassa: 6.5 (D-glyceraldehyde reduction) [Viswanath-Reddy 1978]; 9.5 (glycerol oxidation) [Viswanath-Reddy 1978]
Thermal stability in Neurospora crassa: 45 °C (the half-life of 25 min increases to 45 min upon addition of 400 mM glycerol) [Viswanath-Reddy 1978]; 50 °C (5 min, 98% loss of activity) [Viswanath-Reddy 1978]
Storage in Neurospora crassa: -20°C or 4°C, purified enzyme stable for at least 3 months [Viswanath-Reddy 1978]

Protein in Lactiplantibacillus plantarum: studied in [Rivaldi 2013]
Natural substrates and products in Lactiplantibacillus plantarum: glycerol + NADP+ <=> D-glyceraldehyde + NADPH + H+ [Rivaldi 2013]; glycerol dehydrogenase activity is detected in all Lactobacillus strains studied but only for the reduction of glyceraldehyde with NADPH. This enzyme shows a very low oxidative activity with glycerol and NADP+ and, most likely, under physiological conditions, the oxidative reaction does not occur [Rivaldi 2013]
Substrates and products in Lactiplantibacillus plantarum: glycerol + NADP+ <=> D-glyceraldehyde + NADPH + H+ (the reverse reaction is energetically more favorable) [Rivaldi 2013]
Cofactors in Lactiplantibacillus plantarum: NADP+ [Rivaldi 2013]; NADPH [Rivaldi 2013]
KM in Lactiplantibacillus plantarum: enzyme kinetic parameters are determined by fitting the initial rates to irreversible single substrate Michaelis-Menten models [Rivaldi 2013]; 20.2 mM for D-glyceraldehyde (reverse reaction, pH 6.5, 25°C, crude extract) [Rivaldi 2013]
Specific activity in Lactiplantibacillus plantarum: 0.0049 µmol/min/mg (cell-free enzyme extract, reverse reaction, pH 6.5, 25°C) [Rivaldi 2013]
Function in Lactiplantibacillus plantarum: evolution (glycerol dehydrogenases can be classified into three different groups. The first one, NAD+-dependent (EC 1.1.1.6), catalyzes the oxidation of glycerol to DHA. The second (EC 1.1.1.156), also named DHA reductase, oxidizes glycerol to DHA in the presence of nicotinamide adenine dinucleotide phosphate (NADP+). The third one (EC 1.1.1.72) transforms glycerol to D-glyceraldehyde in the presence of NADP+. The latter enzymes also use D-glyceraldehyde, or its stereoisomer, as substrate in a reverse reaction for producing glycerol, as in glycerolipid metabolism) [Rivaldi 2013]; metabolism (glycerol dehydrogenase activity is detected in all Lactobacillus strains studied. This enzyme shows a very low oxidative activity with glycerol and NADP+ and, most likely, under physiological conditions, the oxidative reaction does not occur, supporting the assumption that the main metabolic flux concerning glycerol metabolism is through the glycerol kinase pathway, but glycerol kinase is not completely controlling the flux of glycerol metabolism in the lactobacilli) [Rivaldi 2013]
Source tissue in Lactiplantibacillus plantarum: biodiesel-derived glycerol is used as the main carbon and energy source in batch microaerobic growth, the tested strains are able to assimilate glycerol, consuming between 38-48% in approximately 24 h. The strains catabolize glycerol mainly through glycerol kinase, EC 2.7.1.30. Glycerol dehydrogenase activity is also detected in the strains studied but only for the reduction of glyceraldehyde with NADPH [Rivaldi 2013]
pH optimum in Lactiplantibacillus plantarum: 6.5 (assay at, reverse reaction) [Rivaldi 2013]; 10 (assay at, forward reaction) [Rivaldi 2013]
Temperature optimum in Lactiplantibacillus plantarum: 25 °C (assay at, forward reaction) [Rivaldi 2013]
Names used in Lactiplantibacillus plantarum: glycerol dehydrogenase [Rivaldi 2013]; NADP+-dependent glycerol dehydrogenase [Rivaldi 2013]

Protein in Lactobacillus acidophilus: studied in [Rivaldi 2013]
Natural substrates and products in Lactobacillus acidophilus: glycerol + NADP+ <=> D-glyceraldehyde + NADPH + H+ [Rivaldi 2013]; glycerol dehydrogenase activity is detected in all Lactobacillus strains. This enzyme shows a very low oxidative activity with glycerol and NADP+ and, most likely, under physiological conditions, the oxidative reaction does not occur [Rivaldi 2013]
Substrates and products in Lactobacillus acidophilus: glycerol + NADP+ <=> D-glyceraldehyde + NADPH + H+ (the reverse reaction is energetically more favorable) [Rivaldi 2013]
Cofactors in Lactobacillus acidophilus: NADP+ [Rivaldi 2013]; NADPH [Rivaldi 2013]
KM in Lactobacillus acidophilus: enzyme kinetic parameters are determined by fitting the initial rates to irreversible single substrate Michaelis-Menten models [Rivaldi 2013]; 32.3 mM for D-glyceraldehyde (reverse reaction, pH 6.5, 25°C, crude extract) [Rivaldi 2013]
Specific activity in Lactobacillus acidophilus: 0.0131 µmol/min/mg (cell-free enzyme extract, reverse reaction, pH 6.5, 25°C) [Rivaldi 2013]
Function in Lactobacillus acidophilus: evolution (glycerol dehydrogenases can be classified into three different groups. The first one, NAD+-dependent (EC 1.1.1.6), catalyzes the oxidation of glycerol to DHA. The second (EC 1.1.1.156), also named DHA reductase, oxidizes glycerol to DHA in the presence of nicotinamide adenine dinucleotide phosphate (NADP+). The third one (EC 1.1.1.72) transforms glycerol to D-glyceraldehyde in the presence of NADP+. The latter enzymes also use D-glyceraldehyde, or its stereoisomer, as substrate in a reverse reaction for producing glycerol, as in glycerolipid metabolism) [Rivaldi 2013]; metabolism (glycerol dehydrogenase activity is detected in all Lactobacillus strains studied but only for the reduction of glyceraldehyde with NADPH (Km for DL-glyceraldehyde ranging from 12.8 to 32.3 mM). This enzyme shows a very low oxidative activity with glycerol and NADP+ and, most likely, under physiological conditions, the oxidative reaction does not occur, supporting the assumption that the main metabolic flux concerning glycerol metabolism is through the glycerol kinase pathway, but glycerol kinase is not completely controlling the flux of glycerol metabolism in the lactobacilli) [Rivaldi 2013]
Source tissue in Lactobacillus acidophilus: biodiesel-derived glycerol is used as the main carbon and energy source in batch microaerobic growth, the tested strains are able to assimilate glycerol, consuming between 38-48% in approximately 24 h. The strains catabolize glycerol mainly through glycerol kinase, EC 2.7.1.30. Glycerol dehydrogenase activity is also detected in the strains studied but only for the reduction of glyceraldehyde with NADPH [Rivaldi 2013]
pH optimum in Lactobacillus acidophilus: 6.5 (assay at, reverse reaction) [Rivaldi 2013]; 10 (assay at, forward reaction) [Rivaldi 2013]
Temperature optimum in Lactobacillus acidophilus: 25 °C (assay at, forward reaction) [Rivaldi 2013]
Names used in Lactobacillus acidophilus: glycerol dehydrogenase [Rivaldi 2013]; NADP+-dependent glycerol dehydrogenase [Rivaldi 2013]

Protein in Lactobacillus delbrueckii: studied in [Rivaldi 2013]
Natural substrates and products in Lactobacillus delbrueckii: glycerol + NADP+ <=> D-glyceraldehyde + NADPH + H+ [Rivaldi 2013]; glycerol dehydrogenase activity is detected in all Lactobacillus strains studied. This enzyme shows a very low oxidative activity with glycerol and NADP+ and, most likely, under physiological conditions, the oxidative reaction does not occur [Rivaldi 2013]
Substrates and products in Lactobacillus delbrueckii: glycerol + NADP+ <=> D-glyceraldehyde + NADPH + H+ (the reverse reaction is energetically more favorable) [Rivaldi 2013]
Cofactors in Lactobacillus delbrueckii: NADP+ [Rivaldi 2013]; NADPH [Rivaldi 2013]
KM in Lactobacillus delbrueckii: enzyme kinetic parameters are determined by fitting the initial rates to irreversible single substrate Michaelis-Menten models [Rivaldi 2013]; 12.8 mM for D-glyceraldehyde (reverse reaction, pH 6.5, 25°C, crude extract) [Rivaldi 2013]
Specific activity in Lactobacillus delbrueckii: 0.0043 µmol/min/mg (cell-free enzyme extract, reverse reaction, pH 6.5, 25°C) [Rivaldi 2013]
Function in Lactobacillus delbrueckii: evolution (glycerol dehydrogenases can be classified into three different groups. The first one, NAD+-dependent (EC 1.1.1.6), catalyzes the oxidation of glycerol to DHA. The second (EC 1.1.1.156), also named DHA reductase, oxidizes glycerol to DHA in the presence of nicotinamide adenine dinucleotide phosphate (NADP+). The third one (EC 1.1.1.72) transforms glycerol to D-glyceraldehyde in the presence of NADP+. The latter enzymes also use D-glyceraldehyde, or its stereoisomer, as substrate in a reverse reaction for producing glycerol, as in glycerolipid metabolism) [Rivaldi 2013]; metabolism (glycerol dehydrogenase activity is detected in all Lactobacillus strains studied but only for the reduction of glyceraldehyde with NADPH (Km for DL-glyceraldehyde ranging from 12.8 to 32.3 mM). This enzyme shows a very low oxidative activity with glycerol and NADP+ and, most likely, under physiological conditions, the oxidative reaction does not occur, supporting the assumption that the main metabolic flux concerning glycerol metabolism is through the glycerol kinase pathway, but glycerol kinase is not completely controlling the flux of glycerol metabolism in the lactobacilli) [Rivaldi 2013]
Source tissue in Lactobacillus delbrueckii: biodiesel-derived glycerol is used as the main carbon and energy source in batch microaerobic growth, the tested strains are able to assimilate glycerol, consuming between 38-48% in approximately 24 h. The strains catabolize glycerol mainly through glycerol kinase, EC 2.7.1.30. Glycerol dehydrogenase activity is also detected in the strains studied but only for the reduction of glyceraldehyde with NADPH [Rivaldi 2013]
pH optimum in Lactobacillus delbrueckii: 6.5 (assay at, reverse reaction) [Rivaldi 2013]; 10 (assay at, forward reaction) [Rivaldi 2013]
Temperature optimum in Lactobacillus delbrueckii: 25 °C (assay at, forward reaction) [Rivaldi 2013]
Names used in Lactobacillus delbrueckii: glycerol dehydrogenase [Rivaldi 2013]; NADP+-dependent glycerol dehydrogenase [Rivaldi 2013]

Protein in Aspergillus niger: studied in [Schuurink 1990, Inayat 1988]
Substrates and products in Aspergillus niger: 2,3-butanedione + NADPH -> ? [Schuurink 1990]; diacetyl + NADPH -> ? [Schuurink 1990]; dihydroxyacetone + NADPH <=> glycerol + NADP+ [Schuurink 1990, Inayat 1988]; erythritol + NADP+ -> ? [Schuurink 1990]; methylglyoxal + NADPH -> 1-hydroxyacetone + NADP+ [Schuurink 1990]
Cofactors in Aspergillus niger: NADP+ [Schuurink 1990, Inayat 1988]; NADPH [Schuurink 1990, Inayat 1988]
Metals and ions in Aspergillus niger: HCO3- (activates conversion of glycerol to dihydroxyacetone) [Inayat 1988]
Inhibitors (-) in Aspergillus niger: Mn2+ [Inayat 1988]; Na+ [Inayat 1988]
Specific activity in Aspergillus niger: 32.5 µmol/min/mg [Schuurink 1990]
Subunits in Aspergillus niger: monomer (1 * 38000, SDS-PAGE) [Schuurink 1990]
Molecular weight in Aspergillus niger: 38000 Da (SDS-PAGE) [Schuurink 1990]
pH optimum in Aspergillus niger: 5.4 (D-glyceraldehyde reduction) [Schuurink 1990]; 10 (glycerol oxidation) [Schuurink 1990]

Protein in Rattus norvegicus: studied in [Toews 1967]
Natural substrates and products in Rattus norvegicus: D-glyceraldehyde + NADPH + H+ <=> glycerol + NADP+ [Toews 1967]
Substrates and products in Rattus norvegicus: dihydroxyacetone + NADPH <=> glycerol + NADP+ [Toews 1967]; formaldehyde + NADPH -> methanol + NADP+ [Toews 1967]; n-butyraldehyde + NADPH -> n-butanol + NADP+ [Toews 1967]; n-pentanal + NADPH + H+ -> n-pentanol + NADP+ [Toews 1967]; propionaldehyde + NADPH -> propanol + NADP+ [Toews 1967]
Cofactors in Rattus norvegicus: NADP+ [Toews 1967]; NADPH [Toews 1967]
Inhibitors (-) in Rattus norvegicus: fluoride [Toews 1967]
KM in Rattus norvegicus: 0.0067 mM for NADPH [Toews 1967]; 0.0125 mM for NADP+ [Toews 1967]; 0.04 mM for D-glyceraldehyde [Toews 1967]; 10 mM for glycerol [Toews 1967]
Source tissue in Rattus norvegicus: skeletal muscle [Toews 1967]

References:
[Flynn 1982] Flynn, T.G.; Cromlish, J.A. Glycerol dehydrogenase from rabbit muscle (1982), Methods Enzymol., 89, 237-242.
[Viswanath-Reddy 1978] Viswanath-Reddy, M.; Pyle, J.E.; Branch Howe, E. Purification and properties of NADP+ -linked glycerol dehydrogenase from Neurospora crassa (1978), J. Gen. Microbiol., 107, 289-296.
[Kormann 1972] Kormann, A.W.; Hurst, R.O.; Flynn, T.G. Purification and properties of an NADP+ -dependent glycerol dehydrogenase from rabbit skeletal muscle (1972), Biochim. Biophys. Acta, 258, 40-55.
[Toews 1967] Toews, C.J. The kinetics and reaction mechanism of the nicotinamide-adenine dinucleotide phosphate-specific glycerol dehydrogenase of rat skeletal muscle (1967), Biochem. J., 105, 1067-1073.
[Walton 1973] Walton, D.J. Stereochemistry of reduction of D-glyceraldehyde catalyzed by a nicotinamide adenine dinucleotide phosphate dependent dehydrogenase from skeletal muscle (1973), Biochemistry, 12, 3472-3478.
[Schuurink 1990] Schuurink, R.; Busink, R.; Hondmann, D.H.A.; Witteveen, C.F.B.; Visser, J. Purification and properties of NADP(+)-dependent glycerol dehydrogenases from Aspergillus nidulans and A. niger (1990), J. Gen. Microbiol., 136, 1043-1050.
[Inayat 1988] Inayat, M.S.; Mattey, M. Regulation of NADP+-specific glycerol dehydrogenase in Aspergillus niger by bicarbonate ions (1988), Biochem. Soc. Trans., 16, 976-977.
[Sealy-Lewis H.M.; Fairhurst V. 1992] Sealy-Lewis H.M.; Fairhurst V. An NADP+-dependent glycerol dehydrogenase in Aspergillus nidulans is inducible by D-galacturonate (1992), Curr. Genet., 22, 293-296.
[de Vries 2003] de Vries, R.P.; Flitter, S.J.; van de Vondervoort, P.J.; Chaveroche, M.K.; Fontaine, T.; Fillinger, S.; Ruijter, G.J.; d'Enfert, C.; Visser, J. Glycerol dehydrogenase, encoded by gldB is essential for osmotolerance in Aspergillus nidulans (2003), Mol. Microbiol., 49, 131-141.
[Richter 2010a] Richter, N.; Neumann, M.; Liese, A.; Wohlgemuth, R.; Weckbecker, A.; Eggert, T.; Hummel, W. Characterization of a whole-cell catalyst co-expressing glycerol dehydrogenase and glucose dehydrogenase and its application in the synthesis of L-glyceraldehyde (2010), Biotechnol. Bioeng., 106, 541-552.
[Richter 2009] Richter, N.; Neumann, M.; Liese, A.; Wohlgemuth, R.; Eggert, T.; Hummel, W. Characterisation of a recombinant NADP-dependent glycerol dehydrogenase from Gluconobacter oxydans and its application in the production of L-glyceraldehyde (2009), ChemBioChem, 10, 1888-1896.
[Richter 2010b] Richter, N.; Breicha, K.; Hummel, W.; Niefind, K. The Three-Dimensional Structure of AKR11B4, a Glycerol Dehydrogenase from Gluconobacter oxydans, Reveals a Tryptophan Residue as an Accelerator of Reaction Turnover (2010), J. Mol. Biol., 404, 353-362.
[Rivaldi 2013] Rivaldi, J.; Sousa Silva, M.; Duarte, L.; Ferreira, A.; Cordeiro, C.; De Almeida Felipe, M.; De Ponces Freire, A.; De Mancilha, I. Metabolism of biodiesel-derived glycerol in probiotic Lactobacillus strains (2013), Appl. Microbiol. Biotechnol., 97, 1735-1743.